# N-glycan degradation locus of Barnesiella intestinihominis (PUL0756)

Experimentally studied polysaccharide utilization locus (dbCAN-PUL).
Substrate: N-glycan
Direction: degradation
Organism: Barnesiella intestinihominis
Genome: NZ_JH815203, 384150-410513
Loci: HMPREF9448_RS01765-HMPREF9448_RS01820 (HMPREF9448_00363-HMPREF9448_00374)
Evidence: RNA-seq, qRT-PCR
PMID: 39510934
CAZyme families: GH130_2,GH20,GH84|CBM32,GH85,GH92

Genes in order:

HMPREF9448_RS01765, 1-3579 (+): transporter, TC 1.B.14.6.2
HMPREF9448_RS01770, 3594-5291 (+): transporter, TC 8.A.46.2.1
HMPREF9448_RS01775, 5390-9232 (+): CAZyme, GH85
HMPREF9448_RS01780, 9314-11347 (+): LamG-like jellyroll fold domain-containing protein
HMPREF9448_RS01790, 11552-14899 (+): CAZyme, GH84 + CBM32
HMPREF9448_RS01795, 14946-17216 (+): CAZyme, GH92
HMPREF9448_RS01800, 17255-19603 (+): CAZyme, GH20
HMPREF9448_RS01805, 19622-21688 (+): CAZyme, GH20
HMPREF9448_RS01810, 21733-23061 (+): MFS transporter
HMPREF9448_RS01815, 23131-24102 (+): CAZyme, GH130_2
HMPREF9448_RS01820, 24145-26364 (+): CAZyme, GH92